# CENPF
Type: protein
Organism: Homo sapiens
Identifier: P49454
Protein name: Centromere protein F

Curated causal relations that act on it:
1. SPAG5 (Sperm-associated antigen 5) up-regulates the activity of CENPF (indirect).
  Evidence (PMID 17664331; Homo sapiens, HeLa cell): Furthermore, although both the core kinetochore protein Hec1 and the spindle checkpoint kinase Bub1 were unaffected (Fig. 3 C), the kinetochore resident motor protein CENP-E (Yen et al., 1992) and its interaction partner CENP-F (Chan et al., 1998) were delocalized from the kinetochore in the absence of astrin. These cells remained cyclin B1 positive (unpublished data), confirming that they were still in mitosis. These data suggest that the presence of astrin is required for the kinetochore recruitment or maintenance of CENP-E and CENP-F.